Organism: Homo sapiens
Source: DisGeNet, disease

Members (3):
1. GLI3, IQCE, ZNF141

Category: Postaxial polydactyly type A